HEATR1: innate immunity interactions
Curated in InnateDB. Organism: Homo sapiens.

EED interacts with HEATR1 (physical association). anti bait coimmunoprecipitation, epithelial cell, prostate gland, PMID 24457600; affinity chromatography technology, PMID 24457600
RNF2 interacts with HEATR1 (physical association). anti bait coimmunoprecipitation, epithelial cell, prostate gland, PMID 24457600; affinity chromatography technology, PMID 24457600
SUZ12 interacts with HEATR1 (physical association). anti bait coimmunoprecipitation, epithelial cell, prostate gland, PMID 24457600; affinity chromatography technology, PMID 24457600